Reaction: beta-D-Apiofuranosyl-(1->6)-D-glucose (MNXM1106907) + 7-Hydroxyisoflavonoid (MNXM734637) = Dalnigrein 7-O-beta-D-apiofuranosyl-(1->6)-beta-D-glucopyranoside (MNXM167597) + H2O (WATER)
Not balanced or not checked.
Compounds:
- beta-D-Apiofuranosyl-(1->6)-D-glucose (MNXM1106907; sabiorkM:28593)
- 7-Hydroxyisoflavonoid (MNXM734637; sabiorkM:28594)
- Dalnigrein 7-O-beta-D-apiofuranosyl-(1->6)-beta-D-glucopyranoside (MNXM167597; sabiorkM:28596)
- H2O (WATER; mnx:WATER), H2O, charge 0, SMILES [H]O[H]

The same reaction in each source database:
- SABIO-RK: H2O + Dalnigrein 7-O-beta-D-apiofuranosyl-(1->6)-beta-D-glucopyranoside = beta-D-Apiofuranosyl-(1->6)-D-glucose + 7-Hydroxyisoflavonoid

Names: beta-apiosyl-beta-glucosidase
EC numbers: 3.2.1.161 (beta-apiosyl-beta-glucosidase)
Source identifiers: SABIO-RK 13247
MetaNetX MNXR131879
